Organism: Homo sapiens

Steps in order:

1. HIV Promoter Opening: First Transition
HIV-1 closed pre-initiation complex + ATP → ADP + Pi + HIV-1 open pre-initiation complex
Takes place in: nucleoplasm
Enzyme or catalyst: TFIIH, 3'-5' DNA helicase activity (active unit: ERCC3) (EC 5.6.2.4)
After assembly of the complete RNA polymerase II-preinitiation complex, the next step is separation of the two DNA strands. This isomerization step is known as the closed-to-open complex transition and occurs prior to the initiation of mRNA synthesis. In the RNA polymerase II system this step requires the hydrolysis of ATP or dATP into Pi and ADP or dADP (in contrast to the other RNA polymerase systems) and is catalyzed by the XPB subunit of TFIIH. The region of the promoter, which becomes single-stranded , spans from –10 to +2 relative to the transcription start site.
Negative supercoiling in the promoter region probably induces transient opening events and can alleviate requirement of TFIIE, TFIIH and ATP-hydrolysis for open complex formation. ATP is also used in this step by the cdk7-subunit of TFIIH to phosphorylate the heptad repeats of the C-terminal domain of the largest subunit of RNA polymerase II (RPB1) on serine-2
Where:
  HIV-1 closed pre-initiation complex = complex of TFIIH, TFIIE, HIV-1 promoter:TFIID:TFIIA:TFIIB:Pol II:TFIIF complex*
  TFIIH = complex of GTF2H2, GTF2H5, ERCC2, ERCC3, GTF2H4, CAK, GTF2H1, GTF2H3
  CAK = complex of CDK7, MNAT1, CCNH
  TFIIE = complex of GTF2E2, GTF2E1
  HIV-1 promoter:TFIID:TFIIA:TFIIB:Pol II:TFIIF complex* = complex of HIV-1 promoter:TFIID:TFIIA:TFIIB complex, RNA Polymerase II (unphosphorylated):TFIIF complex
  HIV-1 promoter:TFIID:TFIIA:TFIIB complex = complex of TFIIA, HIV-1 promoter:TFIID complex, GTF2B
  TFIIA = complex of GTF2A1(1-274), GTF2A1(275-376), GTF2A2
  HIV-1 promoter:TFIID complex = complex of TFIID, provirus
  TFIID = complex of TAF3, TAF12, TAF11, TAF9, TAF2, TAF4, TAF9B, TAF1,TAF1L, TAF5, TBP, TAF4B, TAF13, TAF7,TAF7L, TAF6, TAF15, TAF10, TAF8
  TAF1,TAF1L = any of TAF1, TAF1L
  TAF7,TAF7L = any of TAF7, TAF7L
  provirus = complex of Host genomic DNA, linear duplex viral DNA
  linear duplex viral DNA = complex of viral plus strand DNA (full-length), viral minus strand DNA (full-length)
  RNA Polymerase II (unphosphorylated):TFIIF complex = complex of TFIIF, RNA Polymerase II holoenzyme complex (unphosphorylated)
  TFIIF = complex of GTF2F2, GTF2F1
  RNA Polymerase II holoenzyme complex (unphosphorylated) = complex of POLR2J, POLR2G, POLR2H, POLR2E, POLR2L, POLR2B, POLR2K, POLR2I, POLR2D, POLR2A, POLR2C, POLR2F
  HIV-1 open pre-initiation complex = complex of TFIIA, TFIIH, HIV-1 template DNA opened from -10 to +2, with first nucleotide base-paired at 5'-end, GTF2B, TFIIE, TFIID, RNA Polymerase II (unphosphorylated):TFIIF complex
PMID: 8156590, 10723029, 8946909, 7151173, 10024882, 9405375, 8490964, 1310361
Next: step 2, HIV Transcription Initiation
Leads on, in another pathway, to: NTP binds active site of RNA Polymerase II in HIV-1 open pre-initiation complex

2. Fall Back to Closed Pre-initiation Complex
HIV-1 open pre-initiation complex → HIV-1 closed pre-initiation complex
Takes place in: nucleoplasm
At the beginning of this reaction, 1 molecule of 'HIV-1 open pre-initiation complex' is present. At the end of this reaction, 1 molecule of 'HIV-1 closed pre-initiation complex' is present.
This reaction takes place in the 'nucleus'.
PMID: 2449431

Genes (sub-pathways included) (71): CCNH, CCNK, CCNT1, CCNT2, CDK7, CDK9, CTDP1, ELL, ELOA, ELOA2, ELOB, ELOC, ERCC2, ERCC3, GTF2A1, GTF2A2, GTF2B, GTF2E1, GTF2E2, GTF2F1, GTF2F2, GTF2H1, GTF2H2, GTF2H3, GTF2H4, GTF2H5, MNAT1, NCBP1, NCBP2, NELFA, NELFB, NELFCD, NELFE, POLR2A, POLR2B, POLR2C, POLR2D, POLR2E, POLR2F, POLR2G, POLR2H, POLR2I, POLR2J, POLR2K, POLR2L, RNGTT, RNMT, SSRP1, SUPT16H, SUPT4H1, SUPT5H, TAF1, TAF10, TAF11, TAF12, TAF13, TAF15, TAF1L, TAF2, TAF3, TAF4, TAF4B, TAF5, TAF6, TAF7, TAF7L, TAF8, TAF9, TAF9B, TBP, TCEA1
HIV-1 M:B_HXB2R genes: tat

Name of the pathway: Transcription of the HIV genome
Reactome R-HSA-167172; GO: viral transcription (GO:0019083)

Part of: Late Phase of HIV Life Cycle
Contains the pathways:
- HIV Transcription Initiation (followed by: RNA Polymerase II HIV Promoter Escape)
- RNA Polymerase II HIV Promoter Escape
- Pausing and recovery of Tat-mediated HIV elongation
- HIV elongation arrest and recovery
- Pausing and recovery of HIV elongation
- Formation of HIV elongation complex in the absence of HIV Tat
- RNA Pol II CTD phosphorylation and interaction with CE during HIV infection
- HIV Transcription Elongation
- Tat-mediated HIV elongation arrest and recovery

Expression of the integrated HIV-1 provirus is dependent on the host cell Pol II transcription machinery, but is regulated in critical ways by HIV-1 Tat and Rev proteins. The long terminal repeats (LTR) located at either end of the proviral DNA contain regulatory sequences that recruit cellular transcription factors. The U3 region of the 5' LTR contains numerous cis-acting elements that regulate Pol II-mediated transcription initiation. The full-length transcript, which encodes nine genes, functions as an mRNA and is packaged as genomic RNA. Smaller (subgenomic) viral mRNAs are generated by alternative splicing. The activities of Tat and Rev create two phases of gene expression (see Karn 1999; Cullen 1991). The Tat protein is an RNA specific trans-activator of LTR-mediated transcription. Association of Tat with TAR, a RNA stem-loop within the RNA leader sequence, is required for efficient elongation of the HIV-1 transcript. In the early phase of viral transcription, a multiply-spliced set of mRNAs is generated, producing the transcripts of the regulatory proteins, Tat, Rev, and Nef. In the late phase, Rev regulates nuclear export of HIV-1 mRNAs, repressing expression of the early regulatory mRNAs and promoting expression of viral structural proteins. Nuclear export of the unspliced and partially spliced late HIV-1 transcripts that encode the structural proteins requires the association of Rev with a cis-acting RNA sequence in the transcripts (Rev Response Element, RRE).
PMID: 1995941, 10550206, 9791012